Relations of Homo sapiens ZIM2 in Comparative Toxicogenomics Database, through Pathway Commons
Pathway Commons computed the links between genes from records about chemicals. Many just mean that two genes share a chemical or a treatment in the cited papers.

ZIM2 has its expression controlled by TP53 [PMID 15016801].
ZIM2 has its state changed by ABCB1 [PMID 25728017, 28903495]; ALAD [PMID 16341691, 19515364, 20510440, 28903495, 30025905, 30081045]; ALDH2 [PMID 28212632, 28903495]; BACH1 [PMID 28903495, 36096218]; GCLM [PMID 25728017, 28903495]; GSTT1 [PMID 25728017, 28903495]; HECTD4 [PMID 28212632, 28903495]; MT2A [PMID 22005883, 28903495]; MYL2 [PMID 28212632, 28903495]; SLC11A2 [PMID 25483413, 28903495]; SLC4A7 [PMID 17687451, 28903495]; STIM1 [PMID 24953315, 28903495]; TRPC1 [PMID 24953315, 28903495]; VDR [PMID 19515364, 20692022, 23433214, 28903495].
ZIM2 is affected by 5-fluorouracil; CGP 52608 [PMID 28238834]; aflatoxin B1 [PMID 27153756]; benzo[a]pyrene [PMID 27901495]; cyclosporin A [PMID 25562108]; diazinon [PMID 22964155]; lead(0) [PMID 28903495]; valproic acid [PMID 19101580, 29154799].
ZIM2 is in a complex with RORA.